Triterpenoids target metabolic pathways in prostate cancer
Targeting Mitochondrial Metabolism in Prostate Cancer with Triterpenoids. Kenza Mamouni, et al. Int J Mol Sci. 2021 Mar;22(5):2466. PMC7957768, F3

Triterpenoids target metabolic pathways in prostate cancer. Triterpenoids activate the cellular energy sensor AMPK, promoting catabolic pathways and ATP synthesis, but inhibit the anabolic pathways required for cell growth and proliferation. OA inhibits the enzyme fatty acid synthase (FASN), which catalyzes long-chain fatty acid synthesis. OA also induces expression of PKM1 and reduces expression of PKM2, interfering with the biosynthetic pathways that are sustained by the expression of PKM2 in cancer cells. PCa cells utilize glutamine, which is transformed to glutamate and then to α-ketoglutarate. The latter is shuttled into the TCA cycle. Ursolic acid (UA) inhibits the glutamine transporter ASCT2 and glutamine uptake, and thus the energetic pathways mediated by glutamine. OA: Oleanolic Acid, UA: Ursolic acid, NA: Nummularic acid, PA: Plectranthoic acid, G6P: Glucose-6-phosphate, F6P: Fructose-6-phosphate, F1,6P: Fructose 1,6-bisphosphate, PFK: phosphofructokinase, G3P: Glyceraldehyde-3-phosphate, 3-PG: 3-phosphoglycerate, PEP: phosphoenolpyruvate, PPP: pentose phosphate pathway.
